ZNF285
Organism: Homo sapiens
Identifier: Q96NJ3
Protein name: Zinc finger protein 285

Regulation collected from pathway and interaction resources:
1. E2F4 (Transcription factor E2F4) regulates transcription of ZNF285 [HTRIdb; PMID 17531812]

Intercellular roles and location: intracellular